MNXR170213: (2E,6E)-farnesyl-diphosphate diphosphate-lyase (cyclizing, selina-4(15),7(11)-diene-forming)

Reaction: diphosphate + selina-4(15),7(11)-diene = (2E,6E)-farnesyl diphosphate
Mass and charge balanced.
EC numbers: 4.2.3.181 (selina-4(15),7(11)-diene synthase)

The same reaction in each source database:
- KEGG R11846 ((2E,6E)-farnesyl-diphosphate diphosphate-lyase (cyclizing, selina-4(15),7(11)-diene-forming)): trans,trans-Farnesyl diphosphate <=> Selina-4(15),7(11)-diene + Diphosphate
- MetaCyc RXN-18886: (2E,6E)-farnesyl diphosphate => selina-4(15),7(11)-diene + diphosphate
- Rhea 54112: (2E,6E)-farnesyl diphosphate = selina-4(15),7(11)-diene + diphosphate
- ModelSEED rxn41432: Farnesyldiphosphate = PPi + H+ + selina-4(15),7(11)-diene
